EC 1.7.2.6: hydroxylamine dehydrogenase

Other names: hydroxylamine oxidase; hydroxylamine oxidoreductase
Class: Oxidoreductases (EC 1.-.-.-) > Acting on other nitrogenous compounds as donors (EC 1.7.-.-) > With a cytochrome as acceptor (EC 1.7.2.-)
Reaction catalysed:
- hydroxylamine + 4 Fe(III)-[cytochrome c] + H2O = 4 Fe(II)-[cytochrome c] + nitrite + 5 H(+)
Rhea reactions: hydroxylamine + 4 Fe(III)-[cytochrome c] + H2O = 4 Fe(II)-[cytochrome c] + nitrite + 5 H(+) (RHEA:45032)
Comments:
- The enzymes from the nitrifying bacterium Nitrosomonas europaea and the methylotrophic bacterium Methylococcus capsulatus are hemoproteins with seven c-type hemes and one specialized P460-type heme per subunit.
- The enzyme converts hydroxylamine to nitrite via an enzyme-bound nitroxyl intermediate.
- While nitrite is the main product, the enzyme from Nitrosomonas europaea can also produce nitric oxide by catalyzing the activity of EC 1.7.2.9.
- Formerly EC 1.7.3.4.
Cofactors recorded on its proteins: heme c (1), Cu cation (1), heme (1)

Swiss-Prot proteins (2 in 2 organisms):
- Kuenenia stuttgartiensis: P0DV45
- Nitrosomonas europaea (strain ATCC 19718 / CIP 103999 / KCTC 2705 / NBRC 14298): hao1 (Q50925)
